Complex: LTO1-YAE1 complex
Species: Homo sapiens
Database: CORUM
Description: The maturation of the human ABC protein, ABCE1, depends on the LTO1-YAE1 complex. The proposed model is that YAE1 and ORAOV1 form a heterocomplex able to carry apo ABCE1 to the CIA targeting complex in order to promote the insertion of [4Fe-4S] clusters into ABCE1. The complex has also been characterized by 'The human YAE1-ORAOV1 complex of the cytosolic iron-sulfur protein assembly machinery binds a [4Fe-4S] cluster' (Prusty et al., 2021). As the article had no PMID at the time of annotation, we used the PMID of an alternative article that characterized the complex.
Synonyms: CIA adapter complex; ORAOV1-YAE1 complex
Functions: protein maturation by iron-sulfur cluster transfer
Cell line: E. coli
Purification: anti tag coimmunoprecipitation; molecular sieving
Reference: PMID 26182403

Subunits (2):
- LTO1 (LTO1 maturation factor of ABCE1): Protein LTO1 homolog; 1 copies
- YAE1 (YAE1 maturation factor of ABCE1): Protein YAE1 homolog; 1 copies
